Gypsogenin (cpd05846) in ModelSEED biochemistry

formula C30H45O4, charge -1, mass 469.0; SMILES CC1(C)CC[C@]2(C(=O)[O-])CC[C@]3(C)C(=CC[C@@H]4[C@@]5(C)CC[C@H](O)[C@@](C)(C=O)[C@@H]5CC[C@]43C)[C@@H]2C1; InChIKey QMHCWDVPABYZMC-MYPRUECHSA-M

Synonyms: (3beta)-3-hydroxy-23-oxoolean-12-en-28-oate; 3beta-hydroxy-23-oxoolean-12-en-28-oate; 3beta-hydroxy-23-oxoolean-12-en-28-oic acid; Gypsophilasapogenin; albasapogenin; astrantiagenin D; githagenin

KEGG C08950; MetaCyc CPD-9470; ChEBI 140467

Formed in:
- O2 + (3-beta,4-alpha)-3,23-Dihydroxyolean-12-en-28-oic acid + reduced [NADPH--hemoprotein reductase] <=> 2 H2O + H+ + Gypsogenin + oxidized [NADPH--hemoprotein reductase] (rxn54108)
Consumed in:
- Gypsogenin + UDP-GLUCOSE <=> UDP + gypsogenin-28-beta-D-glucoside (rxn25302, EC 2.4.1.-)
- UDP-glucose + Gypsogenin <=> UDP + gypsogenin-28-beta-D-glucoside (rxn37392, EC 2.4.1.-)
- O2 + Gypsogenin + reduced [NADPH--hemoprotein reductase] <=> H2O + 2 H+ + gypsogenate + oxidized [NADPH--hemoprotein reductase] (rxn54109)
- UDP-glucose + Gypsogenin <=> UDP + gypsogenin 28-beta-D-glucoside (rxn56093)